Glycolysis in Borrelia hermsii

Class: Carbohydrate degradation

Sub-pathway: pyruvate from D-glyceraldehyde 3-phosphate
Step 1 of 5: Glyceraldehyde-3-phosphate dehydrogenase, gene gap, UniProt P46796, EC 1.2.1.12
  D-glyceraldehyde 3-phosphate + phosphate + NAD(+) = (2R)-3-phospho-glyceroyl phosphate + NADH + H(+) [RHEA:10300]
  Location: Cytoplasm
  Evidence for the pathway: curator inference
